Alpha-N-acetylgalactosaminidase (gene NAGA, UniProt A4Q8G1, HMDBP13596); also called Glycosyl hydrolase family 109 protein

Organism: Tannerella forsythia
EC: 3.2.1.49
Specific function: Glycosidase that has specific alpha-N-acetylgalactosaminidase activity.
Domains: GFO_IDH_MocA (PF01408)

Reactions:
Water + IV3GalNAca-Gb4Cer = N-Acetyl-b-D-galactosamine + Globoside (experimental data; R05966)

Associated metabolites:
Hapten

Gene Ontology:
Biological process: metabolic process
Molecular function: nucleotide binding; alpha-N-acetylgalactosaminidase activity

References:
PMID 17401360